# DNA alpha-glucosyltransferase
EC 2.4.1.26
Class: Transferases > Glycosyltransferases > Hexosyltransferases
Systematic name: UDP-glucose:DNA alpha-D-glucosyltransferase
Also called: uridine diphosphoglucose-deoxyribonucleate alpha-glucosyltransferase; UDP-glucose-DNA alpha-glucosyltransferase; uridine diphosphoglucose-deoxyribonucleate alpha-glucosyltransferase; T2-HMC-alpha-glucosyl transferase; T4-HMC-alpha-glucosyl transferase; T6-HMC-alpha-glucosyl transferase

## Reaction
  Transfers an alpha-D-glucosyl residue from UDP-glucose to an hydroxymethylcytosine residue in DNA

## Orthologs
  Straboviridae DNA alpha-glucosyltransferase (agt, K21521)

## History
  EC 2.4.1.26 created 1965

## References
  KORNBERG SR et al. Glucosylation of deoxyribonucleic acid by enzymes from bacteriophage-infected Escherichia coli. J Biol Chem 236:1487-93 (1961) PMID:13753193
